GGPS1 (Homo sapiens): relations recorded in Comparative Toxicogenomics Database
This database curates links between chemicals and genes. Its gene-to-gene pairs are inferred by rule, often only because both genes are linked to the same chemical, so the cited papers may not show a direct effect.

GGPS1 is affected by 2-methylcholine [PMID 21179406]; 2-trans,6-trans,10-trans-geranylgeranyl diphosphate [PMID 16787319]; Arsenic [PMID 25304211]; CGP 52608 [PMID 28238834]; GW 4064 [PMID 30611723]; Selenium [PMID 19244175]; Vitamin E [PMID 19244175]; acetamides [PMID 16787319]; benzo[a]pyrene [PMID 17879257]; butanal [PMID 26079696]; cadmium atom [PMID 35301059]; copper(II) sulfate [PMID 19549813]; cyclosporin A [PMID 25562108]; dicrotophos [PMID 28302478]; disodium selenite [PMID 18175754]; hydrogen peroxide [PMID 18951874]; isotretinoin [PMID 20436886]; methylmercury chloride [PMID 28001369]; oleic acid [PMID 30611723]; theophylline [PMID 18951874]; valproic acid [PMID 21427059, 23179753, 25064622, 25979313]; zoledronic acid [PMID 17208200].
GGPS1 is in a complex with RORA.